RASSF3 (Homo sapiens): relations recorded in Comparative Toxicogenomics Database
This database curates links between chemicals and genes. Its gene-to-gene pairs are inferred by rule, often only because both genes are linked to the same chemical, so the cited papers may not show a direct effect.

RASSF3 has its expression controlled by NOG [PMID 27188386].
RASSF3 is affected by 17beta-hydroxy-5alpha-androstan-3-one [PMID 29581250]; 4,4'-sulfonyldiphenol [PMID 31601247]; CGP 52608 [PMID 28238834]; Enterolactone [PMID 19167446]; Lactic Acid [PMID 30851411]; O-methyleugenol [PMID 32234424]; all-trans-retinoic acid [PMID 23724009]; benzo[a]pyrene [PMID 22228805, 32234424]; bisphenol A [PMID 31601247]; calcitriol [PMID 16002434]; coumestrol [PMID 19167446]; dorsomorphin [PMID 27188386]; entinostat [PMID 26272509, 27188386]; gold molecular entity [PMID 34973136]; kojic acid [PMID 16595896]; methylparaben [PMID 31745603]; panobinostat [PMID 26272509]; paracetamol [PMID 17562736, 25458485]; sunitinib [PMID 31533062]; titanium dioxide [PMID 34973136]; trichostatin A [PMID 26272509, 27188386]; valproic acid [PMID 23179753, 26272509, 27188386, 29154799].
RASSF3 is in a complex with RORA.